Regulon: ABF1 regulon
Species: Saccharomyces cerevisiae S288c
Database: YEASTRACT+
Systematic name: YKL112W
Product: DNA-binding protein ABF1
Targets: 2006 genes: 954 with DNA binding evidence, 1276 with expression evidence, 224 with both
Sign: positive means that the factor raises the gene's expression

lacZ - wt vs mutant promoter sequence (direct evidence; de Boer 2000, PMID 10648791). Strain S288c. Condition: 2mM leucine. Genes positively regulated (1):
BAP3

DNA footprinting (direct evidence; Lascaris 2000, PMID 10684934). Strain S288c. Condition: Minimal medium; mid-log phase. Genes bound (1):
RPS28A

Northern blot - wt vs mutant promoter sequence (direct evidence; Valerius 2002, PMID 11937506). Strain S288c. Condition: Minimal medium; mid-log phase. Genes positively regulated (1):
HIS7

lacZ - wt vs mutant promoter sequence (direct evidence; Turner 2002, PMID 12024015). Strain S288c. Condition: cells grown in rich medium (ariginine-repressing conditions). Genes positively regulated (1):
ARG1

DNA footprinting (direct evidence; Shimizu 2003, PMID 12799429). Strain S288c. Condition: in vitro. Genes bound (1):
HOP1

lacZ - wt vs mutant promoter sequence (direct evidence; Trawick 1992, PMID 1314953). Strain S288c. Condition: 2% lactate  100mg/mL of b-aminolevulinic acid. Genes positively regulated (1):
COX6

ChIP (direct evidence; Miyake 2004, PMID 15192094). Strain S288c. Condition: YPAD medium + 36ºC. Genes bound (5):
RPP1A, ARO3, TRP3, ABF1, IPP1

ALPHA-galactosidase WT vs target promoter mutant (direct evidence; Yarragudi 2004, PMID 15456886). Strain S288c. Genes bound (2):
HIS7, ADE57

ChIP (direct evidence; Yarragudi 2004, PMID 15456886). Strain S288c. Genes bound (1):
HIS4

lacZ - wt vs mutant promoter sequence (direct evidence; Ishida 2006, PMID 16553884). Strain S288c. Condition: MM 0,1% (w/v) GABA as nitrogen source. Genes positively regulated (1):
GLT1

lacZ - wt vs mutant promoter sequence (direct evidence; Ishida 2006, PMID 16553884). Strain S288c. Genes bound (1):
UGA3

lacZ - wt vs mutant promoter sequence (direct evidence; Woo 2009, PMID 18977319). Strain S288c. Condition: YPGal medium; mid-log phase. Genes positively regulated (1):
COX6

EMSA (direct evidence; Kovari 1991, PMID 1917865). Strain S288c. Condition: in vitro. Genes bound (1):
CAR1

ChIP (direct evidence; Della Seta 1990, PMID 2183035). Strain S288c. Condition: YPD medium; mid-log phase. Genes bound (2):
RPL2A, RPL2B

EMSA (direct evidence; Buchman 1990, PMID 2406570). Strain S288c. Condition: in vitro. Genes bound (1):
DED1

ChIP (direct evidence; Paul 2015, PMID 25748434). Strain S288c. Condition: YPD medium + 37.C 1h. Genes bound (9):
ARO3, QCR8, CNB1, PIK1, VID27, RPL3, RPS28A, RPN8, IPP1

ChIP (direct evidence; Yan 2015, PMID 26082499). Strain S288c. Genes bound (2):
PFK26, MOB1

DNA footprinting (direct evidence; Herruer 1989, PMID 2677998). Strain S288c. Genes bound (1):
RPS28A

DNA footprinting (direct evidence; Halfter 1989, PMID 2684633). Strain S288c. Genes bound (2):
YPT1, TUB2

RT-PCR - wt vs mutant promoter sequence (direct evidence; Fermi 2016, PMID 27016735). Strain S288c. Condition: YPD medium + 200NG/ML RAPAMYCIN. Genes positively regulated (2):
RPP1A, RPS28B

RT-PCR - wt vs mutant promoter sequence (direct evidence; Fermi 2016, PMID 27016735). Strain S288c. Condition: YPD. Genes positively regulated (3):
RPL4B, RPS22B, SNR44

ChIP (direct evidence; Fermi 2016, PMID 27016735). Strain S288c. Condition: YPD. Genes bound (3):
LTV1, RPL3, RPS28A

ChIP (direct evidence; Bosio 2017, PMID 28158860). Strain BY4741. Condition: YPD. Genes bound (2):
LTV1, NOP12

RT-PCR - wt vs mutant promoter sequence (direct evidence; Bosio 2017, PMID 28158860). Strain BY4741. Condition: YPD. Genes positively regulated (2):
LTV1, NOP12

RT-PCR - wt vs mutant promoter sequence (direct evidence; Bosio 2017, PMID 28158860). Strain BY4741. Condition: YP medium - Glucose 30min. Genes positively regulated (1):
LTV1

lacZ - wt vs mutant promoter sequence (direct evidence; Hamil 1988, PMID 3054514). Strain S288c. Condition: no growth conditions indicated. Genes positively regulated (1):
RPL3

EMSA (direct evidence; Ozsarac 1995, PMID 7590307). Strain S288c. Condition: in vitro. Genes bound (1):
SPR3

lacZ - wt vs mutant promoter sequence (direct evidence; Jung 1995, PMID 7614553). Strain S288c. Condition: YPD medium; mid-log phase. Genes positively regulated (1):
TDH3

lacZ - wt vs mutant promoter sequence (direct evidence; Yoo 1995, PMID 7663308). Strain S288c. Condition: YPD medium; mid-log phase. Genes positively regulated (1):
ADH1

EMSA (direct evidence; Künzler 1995, PMID 7752892). Strain S288c. Condition: in vitro. Genes bound (1):
ARO3

lacZ - wt vs mutant promoter sequence (direct evidence; Betina 1995, PMID 7758459). Strain S288c. Condition: 0,5microg/ml 5-aminolevulinate. Genes positively regulated (1):
PET9

lacZ - wt vs mutant promoter sequence (direct evidence; Schüller 1994, PMID 7925441). Strain S288c. Condition: SCD medium. Genes positively regulated (1):
FAS1

EMSA (direct evidence; Martens 1994, PMID 8195216). Strain S288c. Condition: in vitro. Genes bound (2):
TRP3, DED1

EMSA (direct evidence; Willett 1993, PMID 8455635). Strain S288c. Condition: in vitro. Genes bound (1):
ENO2

lacZ - wt vs mutant promoter sequence (direct evidence; Ozsarac 1997, PMID 9032242). Strain S288c. Condition: SPO (sporulation) medium. Genes positively regulated (1):
SPR3

EMSA (direct evidence; Rolfes 1997, PMID 9148957). Strain S288c. Condition: YPD medium; mid-log phase. Genes bound (1):
ADE57

EMSA (direct evidence; Hiesinger 1997, PMID 9326360). Strain S288c. Condition: YPD medium; mid-log phase. Genes bound (1):
ACS2

EMSA (direct evidence; Springer 1997, PMID 9349705). Strain S288c. Condition: in vitro. Genes bound (1):
HIS7

Northern blot - wt vs mutant promoter sequence (direct evidence; Dagkessamanskaya 1997, PMID 9364750). Strain S288c. Condition: YNB medium; mid-log phase. Genes positively regulated (2):
SUP45, SUP35

lacZ - wt vs mutant promoter sequence (direct evidence; Kratzer 1997, PMID 9427394). Strain S288c. Condition: SCD medium. Genes positively regulated (1):
ACS1

DNA footprinting (direct evidence; Schroeder 1998, PMID 9677425). Strain S288c. Condition: Minimal medium; mid-log phase. Genes bound (5):
SPT15, RPL2A, RPL2B, QCR8, RPL3

EMSA (direct evidence; Schroeder 1998, PMID 9722639). Strain S288c. Condition: in vitro. Genes bound (1):
SPT15

EMSA (direct evidence; Pierce 1998, PMID 9742114). Strain S288c. Condition: in vitro. Genes bound (1):
HOP1

Northern blot - wt vs mutant promoter sequence (direct evidence; Pierce 1998, PMID 9742114). Strain S288c. Condition: sporulated cultures at 10 h postinduction (Logarithmically growing cultures were used to inoculate YEPA, the cultures were expanded overnight at 30°C to a density of 1 3 107 cells/ml (4 to 5 generations), and cells were collected by centrifugation, washed once in 2% potassium acetate, and resuspended at 4 3 107 cells/ml in SM (2% potassium acetate, 10 mg of adenine/ml, 5 mg of histidine/ml, 30 mg. Genes positively regulated (1):
SMK1

Chip-on-chip (direct evidence; Harbison 2004, PMID 15343339). Strain S288c. Genes bound (265):
FES1, CMD1, ALG1, OPY1, MRPS9, AME1, NGR1, SSH1, YBR284W, RRP7, NFS1, DCC1, GBP2, LDB16, PGS1, RER1, YCR001W, MRPL32, THR4, AHC2, CWC2, NHP2, NUS1, UFD2, RBS1,
DHH1, STE7, COP1, UBP1, NUP84, PHO2, NSE4, GPR1, YDL032W, YDL012C, GRX6, FIN1, MSS116, REF2, RTN1, LYS4, MNN10, RRP45, GCN2, HDA2, MHR1, SSF2, YSP2, YDR327W, PEX3,
UBX5, FCF1, YDR340W, BCP1, ATO3, EFT2, RPB7, MRP20, SIP1, GUK1, NHX1, STP1, RAD23, PMP2, GTT3, EMP47, RGD2, LPD1, SMX2, SAP4, SHE10, EDC1, GCN1, HOS2, IME4,
RMD9, MLC1, RSC1, SPR3, NUP57, UTP8, SYF2, QCR9, TYS1, TFG1, PHB2, NAS6, PUP2, HUA1, YTA7, OCA5, WSC4, RIM101, COX6, SSZ1, NMD2, YHR078W, YNG2, DMA1, COX23,
YAP1801, MPC2, AIM46, RPN10, TPM2, VHS2, NEO1, PRM2, CST6, YIL032C, ULP2, DSN1, DAL81, YJL202C, ECM25, MNN11, SWI3, KRE9, CCT7, CCT8, NTA1, RPA12, FIP1, TDA4, RSF2,
MET5, IML1, YKT6, MIA40, CNB1, EBP2, MRP49, RPC25, LTV1, APL2, DHR2, FBA1, MAE1, TFA1, ATP7, PUT3, URB1, LAC1, CAP1, BYE1, AUR1, SET3, GMH1, TRM2, TIF1,
RPF2, NUP133, RIX7, IRC19, UBR2, SNF7, SPT8, ERG3, IOC2, KIN2, IDP2, UTP13, CDC42, GSP1, CHS5, VPS33, BDF1, YLR400W, TDA9, ERV25, TAF4, ARP9, SAM37, RNA14, AIP1,
UTP15, POM152, VTI1, CIK1, ROT1, TIF11, LCB1, PRC1, KRE1, VNX1, EMW1, RFA2, MCK1, MRPS18, SEC21, PIK1, DSL1, GIS2, SUI1, SLA2, RRG9, VID27, SRP1, NPR1, PGA2,
TOM70, NCS2, DCP2, MLS1, DMA2, MKT1, ARP5, YNL057W, IDH1, NCE103, RSM19, DBP6, TRM112, MSN1, BRX1, MDM20, HST1, YOL036W, TOM6, NOB1, SGT1, RPO31, RPT5, GEP3, NOC2,
RPN8, GPN2, YOR309C, NOP58, IQG1, SSO1, CET1, PET20, EGD1, PMA2, MRPS16, RRP12, DSS4, RLF2, FHL1, ANT1, SCD6, BET2, PRP4, PZF1, RPO26, ACS1, FLC2, PTA1, ERV46,
CDC24, PMT2, PET112, NUP170, URA7, MRPL16, SLA1, IPP1, CDS1, RKM3, SLM4, ECM33, SEC18, MRPL8, LAS21

Chip-on-chip (direct evidence; Workman 2006, PMID 16709784). Strain S288c. Genes bound (144):
FES1, OPY1, MRPS9, AME1, NGR1, APE3, BSD2, RRP7, GBP2, AHC2, NUS1, UFD2, RBS1, NOP14, RPN5, UBP1, NUP84, MNN10, RRP45, GCN2, HDA2, MHR1, PEX3, UBX5, BCP1,
CAD1, SPP41, UBP6, EDC1, HOS2, IME4, SPR3, NUP57, UTP8, SYF2, QCR9, TYS1, TFG1, ADE3, PHB2, NAS6, HUA1, YTA7, BGL2, COX6, SSZ1, NMD2, YHR078W, YNG2, PRP8,
TPM2, PRM2, CST6, DAL81, ECM25, MNN11, SWI3, KRE9, INO1, CCT8, FIP1, YKT6, MIA40, CNB1, EBP2, RPC25, LTV1, DHR2, SET3, GMH1, TRM2, RPF2, NUP133, SOF1, CMS1,
IOC2, KIN2, CLF1, IDP2, UTP13, RPS28B, GSP1, VID22, STP3, VPS33, ERV25, ARP9, SAM37, RNA14, CTF18, SEC14, POM152, SKY1, GUA1, RNA1, TAF9, TIF11, EMW1, RFA2, MCK1,
MRPS18, DSL1, PGA2, TOM70, NCS2, DCP2, MLS1, DMA2, MKT1, MRPS12, RSM19, DBP6, TRM112, NOG2, MSN1, BRX1, MDM20, HST1, YOL036W, STI1, GEP3, NOC2, RPB8, RPN8, GPN2,
IQG1, THP3, MCM16, BET2, PRP4, PZF1, RPO26, ACS1, FLC2, PTA1, ERV46, CDC24, PET112, NUP170, SLA1, CDS1, RKM3, RPL4A, YHR050W-A

ChIP-seq (direct evidence; Bosio 2017, PMID 28158860). Strain BY4741. Condition: YPD. Genes bound (61):
RRP7, NHP2, NOP14, TSR1, STP4, NOP1, RRP8, GCD6, SSF2, EFT2, UTP5, NPL3, FCY2, GCN20, TIF4631, MES1, CIC1, RRP3, UTP25, RPA12, EBP2, LTV1, DHR2, URB1, TIF1,
RPF2, BAS1, SOF1, FCF2, FRS1, NOP56, UTP13, YEF3, UTP15, GUA1, TIF11, UPA2, RPC19, DBP2, DBP6, NOG2, BRX1, NOP12, NOB1, BUD21, RPO31, PNO1, GLN4, RET1, RPB8,
CDC60, RRP12, TIF6, HTS1, GLN1, RPC40, RRP9, RPO26, EFB1, FUI1, URA7

ChIP-exo (direct evidence; Rossi 2021, PMID 33692541). Strain BY4741. Condition: YPD medium, 25.C. Genes bound (882):
FES1, EXO84, VID24, SND3, CMD1, TEF2, OPY1, SHE3, MRPS9, YBR197C, TAF5, KTR4, AME1, NGR1, MET8, SDS24, PCS60, TDP1, SWC5, SSH1, YBR284W, SNF5, BSD2, VBA2, PRD1,
EMC1, MGR1, LSB5, RRP7, HIS4, GBP2, SGF29, YCR025C, NPP1, RSC6, THR4, BUD31, IMG2, RSA4, SRB8, AHC2, TUP1, YCR085W, MSH3, CDC39, PTP1, SSB1, FMP45, CDC13, GDH2,
CWC2, NHP2, ASF2, SEC31, NUS1, UFD2, RBS1, DHH1, YDL159W-A, STE7, NOP14, RPN5, COP1, YDL144C, CCT4, RGT2, RPL35B, PPH21, STF1, SNA4, UBP1, CYK3, NUP84, PHO2, NDE2,
SUB2, RPP1A, BDF2, SYO1, RPS29B, TSR1, SLC1, LHP1, SIT4, SLM3, MPS1, MRX9, RPN4, TSC13, NOP1, YDL012C, ATP16, NTH1, YRB1, VPS54, REG1, RAD28, LYS14, PAA1, RAD55,
SED1, STN1, RRP8, DNF2, BMH2, FIN1, YDR131C, MKC7, SUP35, CCT6, MSS116, REF2, UME6, MSS4, AHA1, GTB1, YDR222W, RTN1, LYS4, PEX5, MNN10, HEL2, CIA1, YDR274C, TLD1,
RNH202, RRP45, GCN2, DPP1, SSD1, DPL1, HDA2, MHR1, PRO1, SSF2, YSP2, SKP1, PEX3, UBX5, FCF1, SVF1, MRP1, PAL1, YPS7, EAF1, BCP1, TFC6, ESF1, PHO92, EFT2,
NCB2, RPB7, MRP20, ADE8, STE14, DFM1, SIP1, CAD1, CYM1, NPL3, GPI17, NHX1, MRPL28, STP1, SPP41, PAC11, AGE1, API2, SNA2, RBA50, CIN8, GLY1, IES6, RAD23, ANP1,
UTR5, HYP2, VMA3, GTT3, GCN4, YEL008W, SEC3, AFG3, SPC25, ISC1, SBH2, CHO1, GAL83, ARB1, PHM8, FCY2, VTC1, PTC2, TRP2, IES5, TSC11, RPS8B, KAP123, LSM4, GLO3,
YCK3, RSP5, COM2, YER158C, BUR6, CHD1, PAB1, DNF1, TOG1, PUG1, EMP47, RGD2, ACT1, YPT1, TUB2, RPO41, RIM15, HAC1, EPL1, FRS2, GAT1, LPD1, SMX2, GNA1, GCN20,
UBP6, YFR018C, CDC14, QCR6, PHO4, FZF1, HXK2, ADE57, SAP4, SHE10, VRG4, EDC1, NIF3, GCN1, HOS2, IME4, CDC55, RPS26A, XRN1, NUP49, PMR1, SCS3, MET13, MON1, RPS2,
NAB2, GPG1, RMD9, MLC1, HNM1, MRH4, PUS2, SDS23, OLE1, ERV14, PNC1, VIR1, PIB2, BIL2, PUF4, SCL1, MPO1, PMA1, IMO32, GSC2, SCM4, YGR050C, YGR054W, RSC1, PEF1,
SPR3, ERG25, YGR067C, ART5, SMD1, VOA1, RPS23A, NUP57, COG2, UTP8, SYF2, THI4, ERG1, QCR9, TYS1, TFG1, TDH3, YCH1, ADE3, RSM27, PET54, PHB2, NAS6, PFK1, NOP19,
GCN5, PUP2, MES1, HUA1, YTA7, BGL2, UPA1, SBP1, RPL8A, OCA5, WSC4, RIM101, SNF6, RIM4, STE20, SHU1, HSE1, TIM10, ERG11, DED81, YHR020W, RPN1, DAP2, NCP1, YHK8,
FSH1, COX6, RSC30, CPR2, SSZ1, RRP3, TRM5, PCL5, NMD2, YHR078W, LAM4, LRP1, YNG2, MSR1, APE4, DMA1, COX23, YAP1801, MPC2, PRP8, CDC23, ENO2, STB5, AIM46, NDC80,
VHS2, TAO3, PFK26, MOB1, AIR1, THS1, HOP1, YIL055C, YIL054W, GPP1, DFG10, NEO1, CST6, CKA1, CAP2, ULP2, IRR1, CFD1, YIL001W, MSL1, DSN1, DAL81, PRP21, ECM25, GON7,
MNN11, SWI3, KRE9, HSP150, INO1, SNA3, YAK1, RPB4, MRS3, CCT7, PAM16, MPS3, TPH3, CCT3, CCT8, POL31, ESS1, SSC1, TAH11, ANB1, NTA1, RPA12, CCT5, EMC2, BIR1,
FIP1, IME1, RPL43B, ADO1, YJR115W, TDA4, DMO1, ATP2, IBA57, RPS5, RSF2, YJR128W, IML1, RPS4A, YJR146W, HMS2, JEN1, TRP3, UBA1, MNN4, PTK1, YKT6, MIA40, ACP1, DPH2,
CNB1, MTR2, LOT5, FAS1, COY1, SNU114, EBP2, MRP49, TPK3, MCD4, RPC25, LTV1, APL2, OCT1, YJU2, YJU3, SMY1, DHR2, MPE1, DEF1, MDM35, VPS24, NFU1, TFA1, CDC16,
MAK11, SPT23, RAM2, ATP7, PUT3, URB1, ARC19, PRP40, CAP1, BYE1, AUR1, MIC60, SET3, GMH1, KAE1, YKR041W, UTH1, PLN1, NAP1, DYN1, RHO4, TRM2, RPS21A, GLG1, TIF1,
MET1, SIS2, YKR073C, RPF2, NUP133, AYT1, RNP1, RPL8B, UBI4, ENT4, RIX7, IRC19, FRA1, PUF3, YEH1, SOF1, IZH3, UBR2, SNF7, AAT2, RPL15A, PDC1, SPT8, REX2, FRS1,
IOC2, KIN2, CLF1, TML25, ACE2, USB1, SLS1, RRN5, ASP3-1, ASP3-2, ASP3-3, ASP3-4, TAG1, IDP2, YLR179C, SAM1, RPL37A, EMG1, HCR1, UPS1, UTP13, CDC42, YEF3, YLR257W, HSP60,
TMA7, RED1, RPS28B, RSO55, SEC72, GSP1, CDC3, NKP2, REC102, CHS5, MID2, RPS25B, SPO77, KAP95, ILV5, RPS22B, ARC18, ROM2, VID22, STP3, VPS33, AFG2, SKI2, BDF1, GAG1,
LSM3, MRPL4, VMA6, RPL6B, FMP27, CUE4, ATP18, TSA1, PPZ1, TAF11, TRM9, UBX2, ERV25, MIX17, TAF4, ARP9, SAM37, RNA14, RIM9, AEP1, NAT4, MOT3, CTF18, SEC14, ADH3,
UTP15, HFD1, EPO1, STO1, ECM16, POM152, VTI1, CIK1, CLN1, ROT1, ERG2, TOM40, PFK2, YMR206W, SKY1, RNA1, TAF9, FAA4, TIF11, CAT8, LCB1, YME2, ADH2, NIP1, UPA2,
VNX1, EMW1, RFA2, MCK1, MRPS18, SEC21, LYP1, PIK1, DSL1, GIS2, RTC4, NRD1, SLA2, PDR16, ELA1, RRG9, VID27, MER1, SSB2, YNL208W, RIO2, SRP1, UBP10, NPR1, IPI3,
PGA2, ALF1, SRV2, TOM70, DCP2, MLS1, DMA2, RPC19, DBP2, CYB5, NOP15, INP52, LEU4, SNN1, MKT1, SAL1, RPL9B, YDJ1, MTQ1, ARP5, LAP2, YIP3, IDH1, NCE103, SIS1,
LST8, HRB1, PET8, ACC1, TIM23, ATP23, YNR021W, ARC35, MRPS12, RSM19, DBP6, PET494, TRM112, FPK1, POP2, NOG2, ESF2, AIF1, COS10, MED7, HRT1, TRM13, RRI2, MSN1, SHR5,
ZEO1, NDJ1, BRX1, MDM20, HST1, RTG1, MAM3, GPD2, ARG1, SPE2, NOP12, PRE6, YOL036W, SMC5, MIM1, HSP10, BUB3, STI1, IRC23, TOM6, SGT1, ASE1, YOR062C, RPL3, RTS2,
BUD21, WHI5, TCB1, NUP1, KTR1, LEU9, RPO31, ARP8, LSC1, PNO1, MDM32, PUP1, PET123, DDP1, GET4, RPS28A, GLN4, TOA1, SLK19, HIS3, DED1, GEP3, NOC2, RET1, PTP2,
RPB10, SAS5, SPR2, RPB8, ISU2, WTM1, MKK1, DFR1, RPN8, GPN2, HRK1, NOP58, LDB19, PRO2, TYE7, PUT4, MSC6, SNX3, HAP5, PRE10, ATG41, IQG1, CIN2, YAR1, NSL1,
SSO1, FAS2, CET1, TCO89, PPQ1, CDC60, PET20, AIM44, KIP2, NOP53, GIP3, ISU1, CAR1, GPI2, GCR1, MNN9, DIG1, EGD1, PMA2, ERG10, IRC15, SWI1, MRPS16, RRP12, SNF8,
HAT1, DSS4, HTS1, ARP7, GLN1, VMA13, THP3, MCM16, NHP6A, YPR053C, SMK1, YPR064W, ROX1, TEF1, FHL1, RPC40, SCD6, RPS23B, CTF4, RRP9, ASN1, MAY24, PIN3, MMS1, RHO1,
BET2, PRP4, SEC23, SMX3, DPM1, GDB1, PZF1, RPO26, RPC82, QCR2, ACS1, FLC2, PTA1, ERV46, CDC24, CDC19, PMT2, FUN26, TPD3, SWC3, SSA1, EFB1, SCS22, MAP2, NUP170,
SSA3, AAR2, SEF1, PRX1, YBL044W, ECM13, PRE7, URA7, MRPL16, RIB1, HEK2, FUS3, ACH1, FMT1, SCT1, SLA1, LDB7, IPP1, CDS1, RKM3, RPL4A, REG2, TRM7, SLM4, ECM33,
SEC18, PRY3, ICS3, NET1, UTP18, YJL068C, MRPL8, COA3, TIM54, PEP8, YBR219C, YCR024C-B, YDR194W-A, YDR524C-B, YGR240C-A, YHR007C-A, YHR050W-A, NBL1, YIL134C-A, DPI8, LSO1, YML100W-A, YMR030W-A, YSF3, MCO10,
YJL077W-B, NAG1, YDR524W-C, WIP1, CMI8, DPM2, YJL077W-A

lacZ - wt vs TF mutant (indirect evidence; Park 1999, PMID 10559172). Strain S288c. Condition: proline/proline+oxalurate. Genes positively regulated (1):
CAR2

lacZ - wt vs TF mutant (indirect evidence; Rottensteiner 2003, PMID 12748191). Strain S288c. Condition: Late exponential phase cells from overnight pre-cultures consisting of YP medium and 5% (w/v) D-glucose were transferred to 100-ml conical flasks with 50 ml of YP medium containing both 0.2% (w/v) oleic acid (Merck) and 0.02% (w/v) Tween 80 (Sigma-Aldrich) that were adjusted to pH 7.0 with NaOH, 0.05% D-glucose, and 75 ?g/ml ampicillin to an absorbance of A600 = 0.2. Cultures were grown at 30 °C. Genes positively regulated (1):
PIP2

Northern blot - wt vs TF mutant (indirect evidence; de Winde 1992, PMID 1317009). Strain S288c. Condition: Ethanol as carbon source. Genes positively regulated (1):
QCR8

 (Silve 1992, PMID 1324416). Strain S288c. Genes regulated, sign not stated (1):
COX6

Microarray analysis - wt vs TF mutant (indirect evidence; Miyake 2004, PMID 15192094). Strain S288c. Condition: YPAD medium + 36ºC. Genes positively regulated (14):
GRS1, SYO1, FIN1, TFB1, YDR455C, ERG28, HNM1, RSM27, MGA1, CFD1, NMT1, MIM1, DFR1, RPL5

Microarray analysis - wt vs TF mutant (indirect evidence; Miyake 2004, PMID 15192094). Strain S288c. Condition: YPAD medium + 36ºC. Genes negatively regulated (13):
DIT1, AMS1, NQM1, ARN2, IMD2, GUT2, YIR042C, BNA2, GPX1, CAR2, ALD3, YOR289W, YPR077C

Northern blot - wt vs TF mutant (indirect evidence; Miyake 2004, PMID 15192094). Strain S288c. Condition: YPAD medium + 36ºC. Genes negatively regulated (4):
MFA1, HSP12, IMD1, HSP26

Northern blot - wt vs TF mutant (indirect evidence; Miyake 2004, PMID 15192094). Strain S288c. Condition: YPAD medium + 36ºC. Genes positively regulated (3):
PRO3, SEC53, DUG1

Microarray analysis - WT vs TF Deletion (indirect evidence; Yarragudi 2007, PMID 17158163). Strain W303a. Condition: Grown in complete synthetic medium (CSM) when selection was required, or in rich medium (YPD) at 30°C. Temperature shift experiment: exponentially growing yeast cells grown in YPD (A600 = 0.8 − 1.2) at 37°C for 1 h. Transcription factor gene deletion. Genes negatively regulated (10):
CPP3, MSH4, NAS6, DOG1, YPS6, RNP1, AFB1, CTF19, YAL037W, BNA4

Microarray analysis - wt vs TF mutant (indirect evidence; Yarragudi 2007, PMID 17158163). Strain W303a. Condition: Exponentially growing cells (OD600= 0.8 - 1.2) grown in YPD for 1 hour at 37.C. Genes positively regulated (2):
SSF2, BIG1

Microarray analysis - wt vs TF mutant (indirect evidence; Yarragudi 2007, PMID 17158163). Strain W303a. Condition: Exponentially growing cells (OD600= 0.8 - 1.2) grown in YPD for 1 hour at 37.C. Genes negatively regulated (1):
SAE3

Microarray analysis - wt vs TF mutant (indirect evidence; Schlecht 2008, PMID 18305101). Strain W303. Condition: wt versus TF mutant  YPD media  heat shock  37 .C. Genes positively regulated (6):
HSP30, HSP42, HSP78, HSP12, HSP104, HSP26

Microarray analysis - wt vs TF mutant (indirect evidence; Schlecht 2008, PMID 18305101). Strain W303. Condition: wt versus TF mutant  YPD media  heat shock  37 .C. Genes negatively regulated (9):
NOP1, LRP1, DBP9, RPL18B, DBP2, NOP12, RPL36B, NIP7, RPL7B

Microarray analysis - wt vs TF mutant (indirect evidence; Reimand 2010, PMID 20385592). Strain S288c. Condition: YPD medium; mid-log phase. Genes positively regulated (6):
MMS4, YML116W-A, YAL056C-A, YAL042C-A, YDR034C-D, YGR161C-D

Microarray analysis - wt vs TF mutant (indirect evidence; Reimand 2010, PMID 20385592). Strain S288c. Condition: YPD medium; mid-log phase. Genes negatively regulated (1):
YDR210C-D

 (Herruer 1989, PMID 2677998). Strain S288c. Genes regulated, sign not stated (1):
RPS28B

lacZ - wt vs TF mutant (indirect evidence; Gailus-Durner 1996, PMID 8649386). Strain S288c. Condition: meiotic cells. Genes positively regulated (1):
HOP1

 (Nouraini 1996, PMID 8923739). Strain S288c. Genes regulated, sign not stated (1):
RPO26

lacZ - wt vs TF mutant (indirect evidence; Jansma 1996, PMID 8948647). Strain S288c. Condition: YPD medium; mid-log phase. Genes positively regulated (2):
RPO21, RPB2

Enzyme activity - wt vs mutant promoter sequence (indirect evidence; Dubois 1997, PMID 9065690). Strain S288c. Condition: cells grown on ammonia (basal, repressing conditions). Genes positively regulated (1):
CAR1

Microarray analysis - WT vs TF Deletion (indirect evidence; Miyake 2004, PMID 15192094). Strain TMY86. Condition: Wild-type and mutant strains were grown in YPAD at 30 °C to A₆₀₀ = 1.0–1.2, shifted to 30 or 36 °C by mixing with prewarmed medium, incubated for 45 min, and then harvested. Transcription factor gene inactivation at 36 °C. Genes negatively regulated (37):
LEU2, YCR043C, DIA3, RPS17B, MFA1, SPS1, SSA4, YER187W, YER188W, HSP12, YFL012W, PES4, ULI1, GPG1, SPR3, YUR1, YJR162C, STE3, YKL177W, ABF1, YKL111C, YLL053C, RNP1, AFB1, YLR041W,
NFG1, CDA1, SPG4, AGA1, DDR2, PUT4, HSP32, TDA6, IMD1, BNA4, HSP26, YLL047W

Microarray analysis - WT vs TF Deletion (indirect evidence; Miyake 2004, PMID 15192094). Strain TMY86. Condition: Wild-type and mutant strains were grown in YPAD at 30 °C to A₆₀₀ = 1.0–1.2, shifted to 30 or 36 °C by mixing with prewarmed medium, incubated for 45 min, and then harvested. Transcription factor gene inactivation at 36 °C. Genes positively regulated (39):
CDC10, RPP1A, YDL062W, ARO3, NHX1, YDR476C, PRO3, YEN1, SEC53, YFR018C, DUG1, QNS1, TPM2, TRP3, EMC3, YKL069W, HBS1, RIX7, DPS1, HCR1, SEC72, FKS1, NIT3, ARG7, GIM3,
SWS2, ARP5, YIP3, YNL043C, YOL014W, MGE1, ALA1, SNX3, DSS4, YPR148C, YPR172W, POP8, IPP1, LOG1

Microarray analysis - wt vs TF overexpression (indirect evidence; Chua 2006, PMID 16880382). Condition: Cells grown in selective medium supplemented with 2% raffinose before induction with 2% galactose for 3 h. Genes positively regulated (222):
SEO1, SSE2, SDS24, SWC5, VBA2, SUL1, PCA1, MAL32, SRO9, ILV6, ADY2, HSP30, BPH1, FIG2, RDS1, THI13, MRX19, AIT1, CDC48, NUR1, NDE2, RXT3, SNQ2, ENA2, ENA1,
FMP16, APC4, CCW22, CPR1, HSP42, SCC2, COQ4, AHA1, HSP78, ARO10, NKP1, IAT4, DIT2, DIT1, TOM1, MFA1, PHO8, SPS1, STL1, SHC1, AST2, SSA4, COX15, THI5, ACT1,
AGX1, HSP12, PES4, ECO1, HXK1, ADH4, MCM6, TPN1, YGL176C, SGF73, BIL2, LEU1, GID10, MEP1, YGR122W, CAF130, BTN2, THI4, ECL1, SNG1, ZPR1, GND2, RAD2, RNH70, MAL12,
BCD1, FSH1, RTC3, HXT5, GRE3, ARO9, DBP8, PAU14, VTH1, CSS1, VPR1, PRM5, HOP1, GPP1, PIG2, PRM2, PAU1, VTH2, ACO2, ATP12, HSP150, ROQ1, LSB6, MET3, BFA1,
SFC1, YJR096W, ATP2, DAL5, MCH2, FAT3, ABF1, CWP2, HOT13, RAM2, SFT1, AUR1, FOX2, PLN1, YSR3, OAF3, OMA1, JLP1, HSP104, POM33, PSR1, PDC1, GAL2, ERG27, AHP1,
PDC5, PUT1, TFS1, ECM22, THI7, GSY2, BOP2, CTS1, CDA1, GAS2, STE23, ERO1, MSC1, GLO1, FMS1, YMR084W, YTA12, YMR090W, PGM2, SHH3, LDO16, ALD3, DDR48, PAI3, SIP18,
HSC82, PAU19, THI12, ALP1, ZWF1, BNI4, MFA2, MLS1, YDJ1, YNL019C, YNL018C, SIS1, AGA1, YNR064C, YNR065C, IMA2, FRE7, GRE2, ALR1, YOL075C, DDR2, MSE1, YOL014W, DNL4, SGT2,
TIR2, AUS1, STI1, EFT1, SPR2, YOR292C, MBF1, PDR10, PIP2, HSP82, FMP40, THI6, PUS1, TRE1, SSE1, GLR1, YPL088W, LEE1, ULP1, CIT3, RLF2, YPR078C, MRL1, CLB5, CDC24,
CDC19, SSA1, DFP2, MST28, YAT1, BNA4, MOH1, PSY4, URA7, PEP1, FLR1, GAL10, FUR4, YRO2, TIP1, HSP26, PRY1, IRC18, KAR2, MAD2, SDC25, MIP6

Microarray analysis - wt vs TF overexpression (indirect evidence; Chua 2006, PMID 16880382). Condition: Cells grown in selective medium supplemented with 2% raffinose before induction with 2% galactose for 3 h. Genes negatively regulated (126):
SRB6, MIC12, CHA1, SOR2, ATG9, HNT1, TMN2, CWC15, MGP12, MRPL28, SDC1, SAM2, SDH7, TCA17, NTF2, FCY2, FCY22, UBP5, SNO3, EMP47, RPL22B, LPD1, SMX2, BRR6, COQ8,
LIF1, POP6, CBF2, ENP2, CLC1, RBG2, PPE1, ANS1, FUR1, PAN6, NDC80, SHQ1, FMC1, EST3, DAL2, DCG1, RPS21B, MTC1, PAM16, PET191, CYC1, RPA12, VPS25, COS5, MRP49,
ELF1, SLD2, YKL091C, YKL069W, MDM35, TUL1, RPS21A, MHT1, YLL054C, COX17, GAT3, IRC25, NFG1, SRL2, SRN2, YLR126C, DCN1, TOS4, QRI5, YHC1, CIS1, BLS1, NGL3, ZDS2, PML39,
BET5, CGI121, MRPL39, AIM34, CSI1, NAT4, SDD2, INP2, MRPL24, ICY1, SKY1, TAF9, TMA23, GLC8, MRPS18, ATX1, GIS2, SSU72, IPI3, FMP41, IBD2, ALF1, MPF1, MRP35, COG5,
DOM34, ATP23, RSM19, BIO4, YOL153C, MED7, INO4, MIM1, TOM6, SPP2, MRPL23, IES4, TMA16, GPN2, YOR268C, SPS4, SFG1, ENV7, SEC8, DIB1, CLB2, BET2, ACS1, MRP21, MRPL16,
TIM54

Microarray analysis - WT vs TF Deletion (indirect evidence; Yarragudi 2007, PMID 17158163). Strain W303a. Condition: Grown in complete synthetic medium (CSM) when selection was required, or in rich medium (YPD) at 30°C. Temperature shift experiment: exponentially growing yeast cells grown in YPD (A600 = 0.8 − 1.2) at 37°C for 1 h. Transcription factor gene deletion. Genes positively regulated (46):
MRPL32, CDC7, RRP1, MNN10, TFB1, ESF1, NHX1, GLE2, SEC53, RSM27, YLF2, UBA4, CFD1, PAM16, FIP1, ELF1, YKL069W, NFU1, YPT52, PAM17, CCP1, HBS1, MAS1, DBP9, NIT3,
IKI3, ATP18, IRC21, NGL2, UPA2, PIK1, YNL150W, PGA2, TOM7, HRB1, RLP7, NSL1, ETL1, KAP120, YPL113C, SEC16, YPR148C, SCS22, PIN4, POP8, IPP1

Microarray analysis - WT vs TF Deletion (indirect evidence; Reimand 2010, PMID 20385592). Strain BY4741; S288C; R1158. Condition: Standard YPD conditions Dataset ewxtracted from The Longhorn Array Database (LAD). Transcription factor gene deletion. Genes positively regulated (669):
PHO3, VPS15, CCZ1, ADH5, YBR197C, SUL1, PCA1, YCL065W, CHA1, KTA1, YCL042W, GLK1, BIK1, RNQ1, FUS1, LDB16, YCR013C, YCR018C-A, HSP30, IMG1, TVS1, YCR085W, YCR099C, EMA35, PAU3,
AAD3, HXT15, SSB1, MGT1, PPH22, NRP1, YDL163W, CMR1, RGT2, KIN28, RXT3, RPS29B, RAD59, YDL057W, MBP1, PSA1, MCH1, FAD1, MTF2, ARP2, DIA3, YDL023C, GPD1, GPM2, YDL012C,
APC11, PTC1, MED2, SNQ2, YDR015C, MLG1, YDR034C-A, NRG1, IPT1, PPH3, SHU2, YDR094W, GRX3, TVP15, TMS1, YDR109C, TMA64, VBA4, DPB4, YDR124W, SWF1, ARO1, MRX16, RPA14, YDR157W,
HOM2, SAC3, TRM82, HSP42, HMO1, SDH4, UPS3, YDR199W, TCP1, AHA1, HTB1, RTN1, PAM1, BTT1, RMD5, CTA1, PEX10, GCN2, DPP1, RTT103, SUR2, ATP5, CFT1, CPR5, GIC2,
PIB1, RAD34, YFT2, ASP1, MRPL35, YDR340W, YDR341C, HXT3, MRP1, TRP4, MOR1, RGA2, ATO3, URH1, RPB7, STE14, DFM1, THI74, YDR442W, PPN1, TFB3, MFA1, MRPL28, PRP3, YDR476C,
VPS60, RIB3, PSP1, SDH7, GRX2, GRH1, FPR2, URC2, API2, SNA2, STL1, YDR537C, HPA3, AVT2, SDD1, IES6, ANP1, HYP2, RIP1, YEL023C, GTT3, VAB2, PMI40, YND1, NUG1,
TMA20, PRO3, CHO1, GAL83, ZRG8, EDC2, JHD1, HOM3, HMF1, ALD5, YER079W, GET2, AIM10, DOT6, MET6, YER091C-A, SSA4, NUP157, GLE2, AVT6, YER119C-A, RPS26B, YER138W-A, COX15, SPI1,
OXA1, BEM2, BMH1, PDA1, YER181C, TOG1, YER186C, YFL068W, YFL065C, COS4, SNO3, SNZ3, AAD6, FMP32, YFL040W, MOB2, RIM15, STE2, LPD1, YFL012W, HXT10, AUA1, WWM1, MIC19, IGD1,
YFR018C, ROG3, SAP155, DUG1, IRC7, VEL1, ADH4, HXK2, RTF1, MTC3, VRG4, NIF3, MDM34, SKI8, YGL204C, GTS1, YIP5, YGL159W, ARO2, RRT6, ROG1, MRF1, FLC3, GPG1, CDC20,
YGL114W, YGL109W, RMD9, MLC1, ARC1, LCL3, GUP1, MIY3, YGL081W, MPS2, PRM8, YGL052W, MST27, HEM2, AGA2, ERG4, LEU1, ERG26, STF2, MSB2, UGA1, YGR025W, ORM1, YGR039W, MTE1,
SCM4, MUP1, VHT1, SMD1, TOM20, YGR122C-A, GPC1, CHO2, YIP1, TIM13, TYS1, TDH3, SKI6, YCH1, MVB12, SER2, ZPR1, YGR219W, MRPL9, HSV2, DIE2, MIC26, KEL2, MPC3, MTM1,
YGR259C, TNA1, HUA1, YTA7, CAB4, SCW4, BGL2, YGR290W, COS6, PXP3, DFP4, YHL041W, MUP3, AIM17, QCR10, LEU5, YSC84, RPS27B, THR1, VMA16, YHI9, SLT2, ERC1, DOG2, INM1,
SMF2, QNS1, PPE1, STE12, HXT4, GEP4, GRE3, YPT35, GGA2, CTM1, EPT1, YHR138C, CHS7, DSE2, YHR145C, REC104, YHR173C, OYE2, BAT1, CRG1, PHO12, IMA3, SUC2, COA1, VPR1,
OM45, QDR1, RPI1, PRM5, HIS5, AVT7, AIM19, KTR7, MAM33, YIL060W, YIL059C, VHR1, GPP1, MMF1, PCL7, DFG10, NEO1, CBR1, GVP36, BCY1, YKE4, HIS6, RPL2B, BAR1, YIL014C-A,
TIR3, DOT5, EST3, MPH1, SEC11, MND2, DAL4, LYS1, NRE1, IRC24, GTT1, YIR043C, YIR044C, VTH2, REE1, IMA5, OPT1, PRP21, ECM25, ELO1, RPS14B, MNN5, GON7, MNN11, ATP12,
KRE9, TOH1, FMP33, CIS3, SFH5, IRC9, RPE1, YJL119C, YJL118W, PRM10, YJL027C, RNR2, MAD3, NOP9, CTK2, OST1, PRE3, TDH2, YJR015W, ESS1, YJR020W, CPR7, GEF1, NUP85, POL32,
SSC1, TAH11, CYC1, UTR1, OSM1, APS2, NTA1, LIA1, HOC1, MIR1, AIM24, EAF6, YJR087W, BIR1, VPS25, SOD1, ADO1, ILM1, STR2, MET5, YJR146W, HMS2, BAT2, YJR149W, YKL223W,
SRY1, JEN1, YRA2, TRP3, EMC3, TOR2, ACP1, LOT5, COY1, STE3, YKL177W, TPO5, NNK1, MRPL38, YKL169C, KKQ8, MRP49, PIR3, KDX1, RCN1, YKL153W, MCR1, MRP8, TGL1, CMC1,
APN1, GFA1, YPF1, CWP1, SRX1, MDH1, YKL069W, DCW1, UGP1, YKL030W, MAE1, GPX1, LAC1, ECM9, FPT1, YKR015C, GAP1, PLN1, YKR047W, FMP46, HFL1, MRS4, PAM17, CCP1, MSA2,
TVP38, BAS1, MHT1, GTT2, JLP1, YLL053C, FRE6, PAU17, POM33, COX17, MMM1, SPO75, PAM18, TEN1, LOT6, AAT2, ADE16, SHM2, ALT1, CHA4, TML25, ASP3-2, ASP3-3, CCC1, CDC42,
BNA5, HAP1, HSP60, ACO1, MID2, YLR334C, YLR339C, RPP0, GAS2, YLR349W, ORM2, ILV5, ATG33, ELO3, YLR374C, CSR1, CCW14, VPS33, PUN1, SST2, CFF1, RPL6A, GAL80, PRP39, PLB1,
SUB1, YMR046W-A, ADH3, LAF1, YMR103C, ADE17, YIM1, NUP53, AIM36, YMR158C-A, TOM40, ERG12, MTF1, ZRC1, PRC1, ADH2, GAS1, YMR315W, DIA1, YRF1-6, COS1, KRE1, RPL18B, WSC2, PDR17,
TEX1, YNL170W, YNL146W, MFA2, LEU4, YNL058C, POR1, VAC7, IDH1, TIM23, RCF2, YNR021W, PPG1, AGA1, AAD15, FRE7, MCH4, MDY2, YOL106W, NDJ1, YPQ1, ADH1, GAS5, YOL014W, YOL013W-A,
TIR2, STI1, OST3, ISU2, WTM1, SRL1, TUM1, TIM18, PRO2, YOR331C, VMA4, ALD4, YOR385W, SAM3, SAR1, PRM4, KES1, RPL5, TAF14, SSU1, YDC1, GRX5, MNN9, CAM1, LSP1,
YPR002C-A, AIM45, YOP1, VMA13, YPR092W, BDH2, BDH1, AIM2, GCV3, ERV46, RBG1, SAW1, ATS1, PSK1, CYS3, FUN14, ERP2, EFB1, ADE1, UIP3, KTD1, MST28, PHO11, IMD1, YBL107W-A,
YBL096C, ATG8, MCM2, FUS3, YBR012C, RPL4A, YBR032W, ZTA1, TIP1, PRY1, YJL068C, YJL067W, MRPL8, BNA3, YHC3, BIT61, ZAP1, TDH1, UBX6, AIM22, IRC18, KAR2, YAR009C, YDR365W-B, YDR365W-A,
YER138C, YGR038C-B, YGR109W-A, YJR027W, YLR035C-A, YMR045C, YOL103W-B, MIP6, YOR142W-B, YOR343W-B, YPL257W-B, AAP1, YBR012W-B, YGR161W-B, YJR029W, YML045W-A, YMR050C, YOR192C-B, YLL044W

Microarray analysis - WT vs TF Deletion (indirect evidence; Reimand 2010, PMID 20385592). Strain BY4741; S288C; R1158. Condition: Standard YPD conditions Dataset ewxtracted from The Longhorn Array Database (LAD). Transcription factor gene deletion. Genes negatively regulated (187):
RXT2, YBR096W, SIF2, YMC2, PTC4, VMA2, SHE3, CKS1, BMT2, MAK5, SUP45, CNS1, AMN1, IFA38, CDC28, TOS1, YSY6, EXO5, ARL1, TYR1, NPL4, RPL21A, MED8, KTR4, BEM1,
ERV15, NGR1, HPC2, YBP1, YBR232C, PBP2, AAG1, ERT1, YBR242W, GPX2, RRT2, ENP1, HIS7, DUT1, TRS20, RIB5, SHG1, SHM1, YPT10, REI1, SLM6, MRPL37, EFM2, UBX7, MRPL27,
BSD2, SPB1, BDF2, PRM7, BSC1, VPS54, YDR029W, SWI5, CDC37, MSS116, GCD6, YDR444W, YDR544C, BUD27, CNN1, OST5, COX13, YGR067C, NUP57, ENP2, YGR151C, PXR1, RPL27A, SET1, IMP3,
UTP9, RIX1, SLN1, SSL2, UTP25, DJP1, ACO2, MPP10, ABM1, DAN1, HCS1, BYE1, ESL2, YLR162W, COA4, SMD2, RSC2, SKI2, YLR465C, TAF8, PML39, TAF11, YAP1, GIS4, HOF1,
YMR085W, EAR1, RAD14, YNL338W, JJJ1, NOP15, MKS1, MSK1, RNH201, LAT1, FKH2, NOP2, YNR071C, PPM2, RTC1, ALR1, SDD3, REX4, YOL079W, THP1, YOL046C, NOP12, LAG2, ESC8, SIN3,
NOB1, ASE1, BUD21, IRC14, TOA1, RPT4, HSP33, PBI1, HFI1, BMS1, IPL1, YPL136W, RPS6A, YPL044C, NOP4, CTF19, MCM4, THP3, JID1, MTW1, MAK16, YBL112C, MIX23, RTG3, RPL32,
MAP2, MRP21, RPS8A, YBL070C, AST1, SHP1, PRE7, ERD2, YBL036C, HEK2, RPL19B, LSM2, NCL1, SCT1, LAA2, ALK2, SLA1, LDB7, ECM15, RER2, COQ1, HMT1, PDX3, CSG2, ATP3,
RFS1, PRP6, MUM2, ORC2, TRM7, YBR062C, ECM2, TAT1, YJL086C, YPL276W, CSH1, YGR109W-B
